Reaction: Adipate + Glutaconyl-1-CoA <-> (E)-Glutaconate + Adipyl-CoA (SABIO-RK)

Acidaminococcus fermentans: glutaconate CoA-transferase (EC 2.8.3.12), gctA (Q59111), gctB (Q59112), gctA (Q59111). Source: Glutaconate CoA-transferase from Acidaminococcus fermentans (PMID 6945182).
  Glutaconyl-1-CoA + Adipate => (E)-Glutaconate + Adipyl-CoA; pH 7, 25 °C; concentration(Glutaconyl-1-CoA) 0.0001 M, Km(Adipate) 0.008 M